iUMN146_1321: Tranpsort, Inner Membrane
Organism: Escherichia coli UM146
1 reaction and 1 gene.

1. L-galactonate transport via proton symport (periplasm) (GALCTNLt2pp)
   L-Galactonate [periplasm] + H+ [periplasm] -> L-Galactonate [cytosol] + H+ [cytosol]
   Genes: UM146_20065